Curated chemical-gene interactions, Comparative Toxicogenomics Database
Organism: Rattus norvegicus

The compound results in increased expression of mRNA:
- Cyp17a1, Hsd17b12, Hsd3b1, Insl3 (PMID 21458522)
- Cyp11a1, Esr1, Star (PMID 21693180)
- Ache, Prima1 (PMID 18514641)
- Fas, Ucp1 (PMID 12414803)
- Npy, Th (PMID 19912776)
- Iapp (PMID 9142872)
- Pck1 (PMID 1371108)
- Scarb1 (PMID 23045399)
- Selenot (PMID 18198219)

The compound results in increased expression of protein:
- Ccnd1, Ccnd3, Cdkn1a, Cdkn1b (PMID 16718685)
- Chat, Slc18a3 (PMID 20361958)
- Gja1 (PMID 11741589)
- Hspb1 (PMID 10559386)
- Ntf3 (PMID 19854260)

The compound results in decreased expression of mRNA:
- Cyp17a1, Inha, Lhcgr (PMID 21693180)
- Mir125a, Mir145, Mir455 (PMID 23045399)
- Testin (PMID 11090432)
- Tgfa (PMID 11843059)

The compound affects the localization of protein:
- Abcc2 (PMID 29052767)
- Lipe (PMID 11160373)

The compound results in increased activity of protein:
- Ache (PMID 18514641)
- Prkaca (PMID 31300867)

The compound results in increased activity of protein alternative form:
- Ache (PMID 18514641)

The compound results in increased phosphorylation of protein:
- Ctnnb1 (PMID 26964897)

The compound results in increased activity of:
- Kng1 (PMID 1334751)

The compound results in decreased expression of protein:
- Mki67 (PMID 16718685)

The compound results in decreased phosphorylation of protein:
- Rb1 (PMID 16718685)

Interactions in context:
- the compound inhibits the reaction [tert-Butylhydroperoxide affects the localization of ABCB11 protein] (PMID 16452108)
- the compound inhibits the reaction [estradiol-17 beta-glucuronide affects the localization of ABCC2 protein] (PMID 12029626)
- KT 5720 inhibits the reaction [the compound affects the localization of ABCC2 protein] (PMID 29052767)
- [Quercetin co-treated with the compound] results in increased expression of AR mRNA (PMID 23200735)
- GJA1 promotes the reaction [the compound results in increased expression of CDKN1A protein] (PMID 16718685)
- Nicotine promotes the reaction [the compound results in increased expression of CHAT protein] (PMID 20361958)
- the compound inhibits the reaction [arsenite results in increased expression of CRYAB protein] (PMID 8769853)
- [Atrazine co-treated with the compound] results in increased expression of CYP11A1 mRNA (PMID 23200735)
- Atrazine inhibits the reaction [the compound results in increased expression of CYP11A1 mRNA] (PMID 21693180)
- Quercetin inhibits the reaction [[Atrazine co-treated with the compound] results in increased expression of CYP11A1 mRNA] (PMID 23200735)
- [Atrazine co-treated with the compound] results in increased expression of CYP17A1 mRNA (PMID 23200735)
- Quercetin inhibits the reaction [[Atrazine co-treated with the compound] results in increased expression of CYP17A1 mRNA] (PMID 23200735)
- the compound inhibits the reaction [Tetrachlorodibenzodioxin results in increased activity of CYP1A1 protein] (PMID 16901605)
- the compound inhibits the reaction [Tetrachlorodibenzodioxin results in increased expression of CYP1A1 mRNA] (PMID 16901605)
- the compound inhibits the reaction [Tetrachlorodibenzodioxin results in increased expression of CYP1A1 protein] (PMID 16901605)
- [Medroxyprogesterone Acetate co-treated with the compound] results in increased expression of DES mRNA (PMID 19089455)
- Atrazine inhibits the reaction [the compound results in increased expression of ESR1 mRNA] (PMID 21693180)
- [Quercetin co-treated with the compound] results in increased expression of ESR1 mRNA (PMID 23200735)
- N-(2-(4-bromocinnamylamino)ethyl)-5-isoquinolinesulfonamide inhibits the reaction [the compound results in increased expression of FAS mRNA] (PMID 12414803)
- Tolbutamide promotes the reaction [the compound results in increased expression of GJA1 protein] (PMID 11741589)
- [Atrazine co-treated with the compound] results in increased expression of INHA mRNA (PMID 23200735)
- Atrazine inhibits the reaction [the compound results in decreased expression of INHA mRNA] (PMID 21693180)
- Quercetin inhibits the reaction [[Atrazine co-treated with the compound] results in increased expression of INHA mRNA] (PMID 23200735)
- [Atrazine co-treated with the compound] results in increased expression of INSL3 mRNA (PMID 23200735)
- Atrazine inhibits the reaction [the compound results in increased expression of INSL3 mRNA] (PMID 21693180)
- Quercetin inhibits the reaction [[Atrazine co-treated with the compound] results in increased expression of INSL3 mRNA] (PMID 23200735)
- [Atrazine co-treated with the compound] results in increased expression of LHCGR mRNA (PMID 23200735)
- Quercetin inhibits the reaction [[Atrazine co-treated with the compound] results in increased expression of LHCGR mRNA] (PMID 23200735)
- Lithium Chloride inhibits the reaction [the compound results in increased expression of PCK1 mRNA] (PMID 1371108)
- KT 5720 inhibits the reaction [the compound results in increased activity of PRKACA protein] (PMID 31300867)
- [Medroxyprogesterone Acetate co-treated with the compound] results in increased expression of PRL8A2 mRNA (PMID 19089455)
- 1,2-bis(2-aminophenoxy)ethane N,N,N',N'-tetraacetic acid acetoxymethyl ester inhibits the reaction [the compound results in increased expression of SELENOT mRNA] (PMID 18198219)
- nickel chloride inhibits the reaction [the compound results in increased expression of SELENOT mRNA] (PMID 18198219)
- Nicotine promotes the reaction [the compound results in increased expression of SLC18A3 protein] (PMID 20361958)
- [Atrazine co-treated with the compound] results in increased expression of STAR mRNA (PMID 23200735)
- Atrazine inhibits the reaction [the compound results in increased expression of STAR mRNA] (PMID 21693180)
- Quercetin inhibits the reaction [[Atrazine co-treated with the compound] results in increased expression of STAR mRNA] (PMID 23200735)
- Dactinomycin inhibits the reaction [the compound results in decreased expression of TESTIN mRNA] (PMID 11090432)
- lonidamine inhibits the reaction [the compound results in decreased expression of TESTIN mRNA] (PMID 11090432)
- the compound inhibits the reaction [tert-Butylhydroperoxide affects the localization of TJP1 protein] (PMID 16716901)
- the compound inhibits the reaction [Dopamine inhibits the reaction [lipopolysaccharide, E. coli O26-B6 results in increased secretion of TNF protein]] (PMID 15081246)
- the compound inhibits the reaction [lipopolysaccharide, E. coli O26-B6 results in increased expression of TNF protein] (PMID 12509806)
- N-(2-(4-bromocinnamylamino)ethyl)-5-isoquinolinesulfonamide inhibits the reaction [the compound results in increased expression of UCP1 mRNA] (PMID 12414803)

Effects on cell and tissue processes:
- the compound inhibits the reaction [Nitroprusside results in increased apoptotic process], in Embryo, Mammalian, Heart, Cell Line (PMID 18276108)
- the compound inhibits the reaction [Potassium Chloride deficiency results in increased apoptotic process], in Cerebellar Cortex, Neurons, Cells, Cultured (PMID 9630648)
- the compound results in increased cAMP biosynthetic process, in Embryo, Mammalian, Heart, Cell Line (PMID 18276108)
- the compound affects cell chemotaxis, in Cell Line, Tumor (PMID 6299536)
- the compound promotes the reaction [diethyl maleate results in increased cell death], in Liver, Hepatocytes (PMID 6284950)
- the compound results in decreased cell population proliferation, in Neuroglia, Cell Line, Tumor (PMID 10559386, 16718685)
- GJA1 promotes the reaction [the compound results in decreased cell population proliferation], in Neuroglia, Cell Line, Tumor (PMID 16718685)
- the compound results in increased gluconeogenesis, in Hepatocytes, Cells, Cultured (PMID 3827816)
- 16,16-Dimethylprostaglandin E2 inhibits the reaction [the compound results in increased glycogen catabolic process], in Hepatocytes (PMID 2982682)
- the compound results in increased glycogen catabolic process, in Hepatocytes (PMID 2982682)
- Dinoprostone inhibits the reaction [the compound results in increased glycogen catabolic process], in Hepatocytes (PMID 2982682)
- the compound results in increased lipid catabolic process, in Adipose Tissue, Adipocytes (PMID 1659919)
- the compound results in increased lipid catabolic process, in Adipocytes (PMID 162783, 6321260)
- the compound results in increased lipid catabolic process, in Adipocytes, Cells, Cultured (PMID 11160373)
- Phenylephrine promotes the reaction [the compound results in increased lipid catabolic process], in Adipocytes (PMID 6321260)
- Propranolol inhibits the reaction [Phenylephrine promotes the reaction [the compound results in increased lipid catabolic process]], in Adipocytes (PMID 6321260)
- the compound promotes the reaction [diethyl maleate results in increased membrane lipid catabolic process], in Liver, Hepatocytes (PMID 6284950)
- the compound affects protein localization, in Jejunum (PMID 29052767)
- the compound results in decreased regulation of cell size, in Fetus, Lung, Epithelial Cells (PMID 8661497)
- the compound results in increased regulation of cell size, in Fetus, Lung, Epithelial Cells (PMID 8661497)

Compound: Bucladesine (MeSH D003994)
